Caffeine synthesis
Organism: Ilex paraguariensis. WikiPathways WP5591.
Classified as: classic metabolic pathway

Caffeine synthesis pathway, starting with xanthine, via 3-methylxanthine, and theoromine.

How the pathway is wired (the order is not curated; it follows the arrows of the diagram):
1. Xanthine => 3-methylxanthine (catalysed by IpCS1)
2. 3-methylxanthine => Theobromine (catalysed by IpCS2)
3. Theobromine => Caffeine (catalysed by IpCS3)

Compounds: 3-methylxanthine, Xanthine, Theobromine, Caffeine

Literature for components:
- IpCS2: PMID 39773819
- IpCS1: PMID 39773819
- IpCS3: PMID 39773819
- 3-methylxanthine: PMID 39773819
- Xanthine: PMID 39773819
- Theobromine: PMID 39773819
- Caffeine: PMID 39773819
References:
- Vignale FA et al. (2025) Yerba mate (Ilex paraguariensis) genome provides new insights into convergent evolution of caffeine biosynthesis. Elife. PMID 39773819